Organism: Streptococcus pyogenes serotype M1

Sub-pathway: 2-amino-4-hydroxy-6-hydroxymethyl-7,8-dihydropteridine diphosphate from 7,8-dihydroneopterin triphosphate
Step 3 of 4: Dihydroneopterin aldolase, gene folB (SPy_1099), UniProt P0C0G5, EC 4.1.2.25
  7,8-dihydroneopterin = 6-hydroxymethyl-7,8-dihydropterin + glycolaldehyde [RHEA:10540]
Step 4 of 4: 2-amino-4-hydroxy-6-hydroxymethyldihydropteridine pyrophosphokinase, gene folK (SPy_1100), UniProt P0C0G3, EC 2.7.6.3
  6-hydroxymethyl-7,8-dihydropterin + ATP = (7,8-dihydropterin-6-yl)methyl diphosphate + AMP + H(+) [RHEA:11412]
  Function: Catalyzes the transfer of pyrophosphate from adenosine triphosphate (ATP) to 6-hydroxymethyl-7,8-dihydropterin, an enzymatic step in folate biosynthesis pathway.
  Evidence for the pathway: by similarity

Sub-pathway: 7,8-dihydrofolate from 2-amino-4-hydroxy-6-hydroxymethyl-7,8-dihydropteridine diphosphate and 4-aminobenzoate
Step 1 of 2: Dihydropteroate synthase, gene folP (SPy_1098), UniProt P0C0G1, EC 2.5.1.15
  (7,8-dihydropterin-6-yl)methyl diphosphate + 4-aminobenzoate = 7,8-dihydropteroate + diphosphate [RHEA:19949]
  Cofactors: Mg(2+)

Pathway: tetrahydrofolate biosynthesis (cofactor biosynthesis) in Streptococcus pyogenes serotype M1.
